MNXR170865: peptidyl-lysine (3S)-dioxygenase

Reaction: (3S)-3-hydroxy-L-lysyl-[protein] + CO2 + succinate = L-lysyl-[protein] + 2-oxoglutarate + O2
Not balanced or not checked.
Compounds:
- (3S)-3-hydroxy-L-lysyl-[protein] (MNXM1091037; rheaG:15133)
- CO2 (MNXM13; chebi:16526), CO2, charge 0, SMILES O=C=O
- succinate (MNXM25; chebi:30031), C4H4O4, charge -2, SMILES O=C([O-])CCC(=O)[O-]
- L-lysyl-[protein] (MNXM1091310; rheaG:9752)
- 2-oxoglutarate (MNXM1368744; chebi:16810), C5H4O5, charge -2, SMILES O=C([O-])CCC(=O)C(=O)[O-]
- O2 (MNXM735438; chebi:15379), O2, charge 0, SMILES O=O
EC numbers: 1.14.11.63 (peptidyl-lysine (3S)-dioxygenase)

The same reaction in each source database:
- Rhea 57152: L-lysyl-[protein] + 2-oxoglutarate + O2 = (3S)-3-hydroxy-L-lysyl-[protein] + succinate + CO2
